alpha-boswellic acid
Homo sapiens, Comparative Toxicogenomics Database, MeSH C000720488

Interactions in context:
- alpha-boswellic acid binds to and affects the localization of GSR protein (PMID 34197882)
- alpha-boswellic acid inhibits the reaction [Lipopolysaccharides results in increased expression of IL1B protein] (PMID 34197882)
- alpha-boswellic acid inhibits the reaction [Lipopolysaccharides results in increased expression of TNF protein] (PMID 34197882)
